Vinblastine (INN)
KEGG drug D08675

Properties
  Formula: C46H58N4O9
  Exact mass: 810.4204
  Mol weight: 810.97
  Source: Catharanthus roseus

Efficacy
  Antineoplastic, Tubulin polymerization inhibitor

Pathways of the targets
  Gap junction (hsa04540)

Metabolism
  Enzyme: CYP3A4

Class
  Antineoplastic
  DG01965  Vinca alkaloid antineoplastic
  Metabolizing enzyme substrate
  DG01633  CYP3A/CYP3A4 substrate
  DG02913  CYP3A4 substrate

Classification
  Anatomical Therapeutic Chemical (ATC) classification > L ANTINEOPLASTIC AND IMMUNOMODULATING AGENTS > L01 ANTINEOPLASTIC AGENTS > L01C PLANT ALKALOIDS AND OTHER NATURAL PRODUCTS > L01CA Vinca alkaloids and analogues > L01CA01 Vinblastine
  Drug groups > Antineoplastic > DG01965  Vinca alkaloid antineoplastic > DG00689  Vinblastine
  Drug groups > Metabolizing enzyme substrate > DG01633  CYP3A/CYP3A4 substrate > DG02913  CYP3A4 substrate > DG00689  Vinblastine
  Target-based classification of drugs > Not elsewhere classified > Cellular process > Cytoskeleton > TUBB
  Drug metabolizing enzymes and transporters [br08309.html] > Drug metabolizing enzymes

Comment
  Vinca alkaloid
  Same as: C07201
  ATC code: L01CA01
  Chemical structure group: DG00689
  Product (DG00689): D01068<JP/US>

Cross-references
  CAS: 865-21-4
  PubChem: 96025358
  LigandBox: D08675
  NIKKAJI: J10.131A
